Organism: Homo sapiens

Subunits
Guanine nucleotide exchange factor GEFT (GEFT, UniProt Q86VW2). May play a role in actin cytoskeleton reorganization in different tissues since its activation induces formation of actin stress fibers. It works as a guanine nucleotide exchange factor for Rho family of small GTPases. Links specifically G alpha q/11- coupled receptors to RHOA activation. May be an important regulator of processes involved in axon and dendrite formation. In neurons seems to be an exchange factor primarily for RAC1. Involved in skeletal myogenesis
Guanine nucleotide-binding protein G(q) subunit alpha (GNAQ, UniProt P50148). Guanine nucleotide-binding proteins (G proteins) are involved as modulators or transducers in various transmembrane signaling systems
Transforming protein RhoA (RHOA, UniProt P61586). Regulates a signal transduction pathway linking plasma membrane receptors to the assembly of focal adhesions and actin stress fibers. Involved in a microtubule-dependent signal that is required for the myosin contractile ring formation during cell cycle cytokinesis. Plays an essential role in cleavage furrow formation. Required for the apical junction formation of keratinocyte cell-cell adhesion. Stimulates PKN2 kinase activity. May be an activator of PLCE1. Activated by ARHGEF2, which promotes the exchange of GDP for GTP. Essential for the SPATA13-mediated regulation of cell migration and adhesion assembly and disassembly. The MEMO1-RHOA-DIAPH1 signaling pathway plays an important role in ERBB2-dependent stabilization of microtubules at the cell cortex. It controls the localization of APC and CLASP2 to the cell membrane, via the regulation of GSK3B activity. In turn, membrane-bound APC allows the localization of the MACF1 to the cell membrane, which is required for microtubule capture and stabilization. Regulates a signal transduction pathway linking plasma membrane receptors to the assembly of focal adhesions and actin stress fibers. Involved in a microtubule-dependent signal that is required for the myosin contractile ring formation during cell cycle cytokinesis. Plays an essential role in cleavage furrow formation. Required for the apical junction formation of keratinocyte cell-cell adhesion. May be an activator of PLCE1. Activated by ARHGEF2, which promotes the exchange of GDP for GTP. Essential for the SPATA13-mediated regulation of cell migration and adhesion assembly and disassembly. The MEMO1-RHOA-DIAPH1 signaling pathway plays an important role in ERBB2-dependent stabilization of microtubules at the cell cortex. It controls the localization of APC and CLASP2 to the cell membrane, via the regulation of GSK3B activity. In turn, membrane-bound APC allows the localization of the MACF1 to the cell membrane, which is required for microtubule capture and stabilization (By similarity). Regulates KCNA2 potassium channel activity by reducing its location at the cell surface in response to CHRM1 activation; promotes KCNA2 endocytosis (PubMed:9635436, PubMed:19403695).

Enzyme or complex: GNAQ-GEFT-RHOA complex